Reaction: 3-dehydro-L-gulonate 6-phosphate (MNXM1170) = L-ascorbate (MNXM727871)
Not balanced or not checked.
Compounds:
- 3-dehydro-L-gulonate 6-phosphate (MNXM1170; chebi:58774), C6H8O10P, charge -3, SMILES O=C([O-])[C@@H](O)C(=O)[C@H](O)[C@@H](O)COP(=O)([O-])[O-]
- L-ascorbate (MNXM727871; chebi:38290), C6H7O6, charge -1, SMILES O=C1O[C@H]([C@@H](O)CO)C([O-])=C1O

The same reaction in each source database:
- ModelSEED: L-Ascorbate = 3-keto-L-gulonate-6-phosphate

Names: R07126

Source identifiers: ModelSEED rxn04929
MetaNetX MNXR142119
